Cpne1 (MGI:MGI:2386621)
Organism: Mus musculus
Type: Gene Ontology causal activity model

Annotated activities:
- Cpne1 has phosphatidylserine binding [GO_REF:0000008]